A human gene variant entry

Variations
* mutations; OmimVar: 616284

Networks
* Cornified envelope formation (nt06545)

Diseases
* Peeling skin syndrome (H00737)

The variant described above: FLG2 mutation
KEGG variant 388698v1, Homo sapiens
Type: Loss of function
Gene: FLG2  filaggrin-2

References
* Alfares A et al. Peeling skin syndrome associated with novel variant in FLG2 gene. Am J Med Genet A 173:3201-3204 (2017) doi:10.1002/ajmg.a.38468
